YNL284C-A (SGD:S000007386)
GO-CAM causal activity model. Organism: Saccharomyces cerevisiae S288C.

Annotated activities:
- YNL284C-A has RNA binding [sequence similarity: PMID 9582191]
- YNL284C-A acts in retrotransposition [sequence similarity: PMID 9582191]
Other statements:
- YNL284C-A (located in retrotransposon nucleocapsid) [sequence similarity: PMID 9582191]